Relations of Homo sapiens BEST2 in Comparative Toxicogenomics Database, through Pathway Commons
Pathway Commons computed the links between genes from records about chemicals. Many just mean that two genes share a chemical or a treatment in the cited papers.

BEST2 has its expression controlled by INS [PMID 28628672]; NOG [PMID 27188386].
BEST2 is affected by 17beta-estradiol [PMID 31614463]; 2,3,7,8-tetrachlorodibenzodioxine [PMID 21296121, 21354282]; 3-isobutyl-1-methyl-7H-xanthine [PMID 28628672]; CGP 52608 [PMID 28238834]; aristolochic acid A [PMID 33212167]; benzo[a]pyrene [PMID 27901495]; bisphenol F [PMID 28628672]; dexamethasone [PMID 28628672]; dorsomorphin [PMID 27188386]; entinostat [PMID 26272509, 27188386]; indometacin [PMID 28628672].
BEST2 is in a complex with RORA.